Pyrimidine Biosynthesis in Methanothermobacter thermautotrophicus str. Delta H
Subsystem of Casini2022 - genome scale metabolic model (iMTD22IC) of Methanothermobacter thermautotrophicus Delta H (BioModels MODEL2211290001), a genome-scale metabolic model of Methanothermobacter thermautotrophicus str. Delta H. It holds 42 reactions and 22 genes.

1. PyrBI: Aspartate carbamoyltransferase (ASPCT), EC 2.1.3.2
   L-Aspartate + Carbamoyl phosphate ⇌ N-Carbamoyl-L-aspartate, Ureidosuccinic acid + Intracellular proton, H+_c + Phosphate  (cytosol)
   Genes: ISG35_06740

2. PyrC: Dihydroorotase (DHORTS), EC 3.5.2.3
   N-Carbamoyl-L-aspartate, Ureidosuccinic acid + Intracellular proton, H+_c ⇌ (S)-Dihydroorotate, (S)-4,5-Dihydroorotate, L-Dihydroorotate, L-Dihydroorotic acid + H2O  (cytosol)
   Genes: ISG35_05350

3. PyrDK: Dihydroorotate dehydrogenase (DHORD72), EC 1.3.1.14
   (S)-Dihydroorotate, (S)-4,5-Dihydroorotate, L-Dihydroorotate, L-Dihydroorotic acid + NAD+ ⇌ Orotate, Orotic acid, Uracil-6-carboxylic acid + NADH + Intracellular proton, H+_c  (cytosol)
   Genes: ISG35_05775 and ISG35_05770

4. Anaerobic ribonucleoside-triphosphate reductase (dgdp) (ARTRGDP), EC 1.1.98.6
   formate + Guanosine 5'-triphosphate + Intracellular proton, H+_c → CO2 + dGTP, 2'-Deoxyguanosine 5'-triphosphate, Deoxyguanosine 5'-triphosphate, Deoxyguanosine triphosphate + H2O  (cytosol)
   Genes: ISG35_07360

5. PyrE: Orotate phosphoribosyltransferase (ORPT), EC 2.4.2.10
   Orotate, Orotic acid, Uracil-6-carboxylic acid + 5-Phospho-alpha-D-ribose 1-diphosphate ⇌ Orotidine 5'-phosphate, Orotidylic acid + Diphosphate + Intracellular proton, H+_c  (cytosol)
   Genes: ISG35_08915 and ISG35_04120

6. PyrF: Orotidine-5'-phosphate decarboxylase (OMPDC), EC 4.1.1.23
   Intracellular proton, H+_c + Orotidine 5'-phosphate, Orotidylic acid → CO2 + UMP, Uridylic acid, Uridine monophosphate, Uridine 5'-monophosphate  (cytosol)
   Genes: ISG35_00555

7. 5'-nucleotidase (UMP) (NTD2), EC 3.1.3.5
   H2O + UMP, Uridylic acid, Uridine monophosphate, Uridine 5'-monophosphate ⇌ Phosphate + Uridine  (cytosol)
   Genes: ISG35_07115 or ISG35_06845

8. Upt: Uracil phosphoribosyltransferase (UPPRT), EC 2.4.2.9
   5-Phospho-alpha-D-ribose 1-diphosphate + Uracil ⇌ Diphosphate + UMP, Uridylic acid, Uridine monophosphate, Uridine 5'-monophosphate + Intracellular proton, H+_c  (cytosol)
   Genes: ISG35_05290

9. PyrH: Uridylate kinase (UMPK), EC 2.7.4.22
   ATP + UMP, Uridylic acid, Uridine monophosphate, Uridine 5'-monophosphate + Intracellular proton, H+_c → ADP + UDP, Uridine 5'-diphosphate  (cytosol)
   Genes: ISG35_04135

10. Ndk: Nucleoside-diphosphate kinase (ATP:UDP) (NDPK2), EC 2.7.4.6
   ATP + UDP, Uridine 5'-diphosphate → ADP + UTP, Uridine 5'-triphosphate, Uridine triphosphate  (cytosol)
   Genes: ISG35_01180

11. Nucleoside-triphosphatase (UTP) (NTP7), EC 3.6.1.15
   H2O + UTP, Uridine 5'-triphosphate, Uridine triphosphate → Intracellular proton, H+_c + Phosphate + UDP, Uridine 5'-diphosphate  (cytosol)
   Genes: ISG35_05065

12. Dcd: deoxycytidine triphosphate deaminase, CTP aminohydrolase (DCTPD2), EC 3.5.4.13
   Cytidine triphosphate + Intracellular proton, H+_c + H2O ⇌ Ammonia + UTP, Uridine 5'-triphosphate, Uridine triphosphate  (cytosol)
   Genes: ISG35_08855

13. PyrG: CTP synthase (glutamine) (CTPS2), EC 6.3.4.2
   ATP + L-Glutamine + H2O + UTP, Uridine 5'-triphosphate, Uridine triphosphate → ADP + Cytidine triphosphate + L-Glutamate + 2 Intracellular proton, H+_c + Phosphate  (cytosol)
   Genes: ISG35_01935

14. Nucleoside-triphosphatase (CTP) (NTP5), EC 3.6.1.15
   Cytidine triphosphate + H2O → Cytidine diphosphate + Intracellular proton, H+_c + Phosphate  (cytosol)
   Genes: ISG35_05065

15. Ndk: Nucleoside-diphosphate kinase (ATP:CDP) (NDPK3), EC 2.7.4.6
   ATP + Cytidine diphosphate → ADP + Cytidine triphosphate  (cytosol)
   Genes: ISG35_01180

16. THEP1: nucleoside triphosphatase (CTP:CDP) (THEP1), EC 3.6.1.15
   Cytidine triphosphate + H2O → Cytidine diphosphate + Intracellular proton, H+_c + Phosphate  (cytosol)
   Genes: ISG35_05065

17. Nrd: Ribonucleoside-diphosphate reductase (CDP) (RNDR3), EC 1.17.4.1
   Cytidine diphosphate + Reduced thioredoxin → dCDP, 2'-Deoxycytidine diphosphate, 2'-Deoxycytidine 5'-diphosphate + H2O + Oxidized thioredoxin  (cytosol)
   Genes: ISG35_03020

18. Ndk: Nucleoside-diphosphate kinase (ATP:dCDP) (NDPK7), EC 2.7.4.6
   ATP + dCDP, 2'-Deoxycytidine diphosphate, 2'-Deoxycytidine 5'-diphosphate → ADP + dCTP, Deoxycytidine 5'-triphosphate, Deoxycytidine triphosphate, 2'-Deoxycytidine 5'-triphosphate  (cytosol)
   Genes: ISG35_01180

19. Nucleoside-triphosphatase (dCTP) (NTP6), EC 3.6.1.15
   dCTP, Deoxycytidine 5'-triphosphate, Deoxycytidine triphosphate, 2'-Deoxycytidine 5'-triphosphate + H2O → dCDP, 2'-Deoxycytidine diphosphate, 2'-Deoxycytidine 5'-diphosphate + Intracellular proton, H+_c + Phosphate  (cytosol)
   Genes: ISG35_05065

20. Cmk: Cytidylate kinase (CMP) (CYTK1), EC 2.7.4.25
   ATP + CMP, Cytidine-5'-monophosphate, Cytidylic acid, Cytidine monophosphate + Intracellular proton, H+_c → ADP + Cytidine diphosphate  (cytosol)
   Genes: ISG35_00150

21. Anaerobic ribonucleoside-triphosphate reductase (dctp) (ARTRCTP), EC 1.1.98.6
   formate + Cytidine triphosphate + Intracellular proton, H+_c → CO2 + dCTP, Deoxycytidine 5'-triphosphate, Deoxycytidine triphosphate, 2'-Deoxycytidine 5'-triphosphate + H2O  (cytosol)
   Genes: ISG35_07360

22. Dcd: deoxycytidine triphosphate deaminase, dCTP aminohydrolase (DCTPD), EC 3.5.4.13
   dCTP, Deoxycytidine 5'-triphosphate, Deoxycytidine triphosphate, 2'-Deoxycytidine 5'-triphosphate + Intracellular proton, H+_c + H2O ⇌ dUTP, 2'-Deoxyuridine 5'-triphosphate, Deoxyuridine triphosphate + Ammonia  (cytosol)
   Genes: ISG35_08855

23. Nucleoside-triphosphatase (dUTP) (NTP8), EC 3.6.1.15
   dUTP, 2'-Deoxyuridine 5'-triphosphate, Deoxyuridine triphosphate + H2O → dUDP, 2'-Deoxyuridine 5'-diphosphate + Intracellular proton, H+_c + Phosphate  (cytosol)
   Genes: ISG35_05065

24. Ndk: Nucleoside-diphosphate kinase (ATP:dUDP) (NDPK6), EC 2.7.4.6
   ATP + dUDP, 2'-Deoxyuridine 5'-diphosphate → ADP + dUTP, 2'-Deoxyuridine 5'-triphosphate, Deoxyuridine triphosphate  (cytosol)
   Genes: ISG35_01180

25. Dut: deoxyuridine 5'-triphosphate nucleotidohydrolase, DUTP diphosphatase (DUTPDP), EC 3.6.1.23
   dUTP, 2'-Deoxyuridine 5'-triphosphate, Deoxyuridine triphosphate + H2O ⇌ dUMP, Deoxyuridylic acid, Deoxyuridine monophosphate, Deoxyuridine 5'-phosphate, 2'-Deoxyuridine 5'-phosphate + 2 Intracellular proton, H+_c + Diphosphate  (cytosol)
   Genes: ISG35_07690

26. 5'-nucleotidase (dUMP) (NTD1), EC 3.1.3.5
   dUMP, Deoxyuridylic acid, Deoxyuridine monophosphate, Deoxyuridine 5'-phosphate, 2'-Deoxyuridine 5'-phosphate + H2O ⇌ Deoxyuridine, 2-Deoxyuridine, 2'-Deoxyuridine + Phosphate  (cytosol)
   Genes: ISG35_07115 or ISG35_06845

27. ThyA/TSase: Thymidylate synthase (TMDS), EC 2.1.1.45
   dUMP, Deoxyuridylic acid, Deoxyuridine monophosphate, Deoxyuridine 5'-phosphate, 2'-Deoxyuridine 5'-phosphate + 5,10-Methylenetetrahydrofolate ⇌ dTMP, Thymidine 5'-phosphate, Deoxythymidine 5'-phosphate, Thymidylic acid, 5'-Thymidylic acid, Thymidine monophosphate, Deoxythymidylic acid, Thymidylate + 7,8-dihydrofolate monoglutamate  (cytosol)
   Genes: ISG35_03615

28. 5'-nucleotidase (dTMP) (NTD5), EC 3.1.3.5
   dTMP, Thymidine 5'-phosphate, Deoxythymidine 5'-phosphate, Thymidylic acid, 5'-Thymidylic acid, Thymidine monophosphate, Deoxythymidylic acid, Thymidylate + H2O ⇌ Phosphate + Thymidine, Deoxythymidine  (cytosol)
   Genes: ISG35_07115 or ISG35_06845

29. ThyA/TSase: Thymidylate synthase (TMDS2), EC 2.1.1.45
   dUMP, Deoxyuridylic acid, Deoxyuridine monophosphate, Deoxyuridine 5'-phosphate, 2'-Deoxyuridine 5'-phosphate + 5-Methyl-H4MPT, 5-Methyl-5,6,7,8-tetrahydromethanopterin ⇌ dTMP, Thymidine 5'-phosphate, Deoxythymidine 5'-phosphate, Thymidylic acid, 5'-Thymidylic acid, Thymidine monophosphate, Deoxythymidylic acid, Thymidylate + 5,6,7,8-Tetrahydromethanopterin, tetrahydromethanopterin, THMPT  (cytosol)
   Genes: ISG35_03615

30. Tmk: DTMP kinase (DTMPK), EC 2.7.4.9
   ATP + dTMP, Thymidine 5'-phosphate, Deoxythymidine 5'-phosphate, Thymidylic acid, 5'-Thymidylic acid, Thymidine monophosphate, Deoxythymidylic acid, Thymidylate + Intracellular proton, H+_c → ADP + dTDP, Deoxythymidine 5'-diphosphate  (cytosol)
   Genes: ISG35_08485

31. Ndk: Nucleoside-diphosphate kinase (ATP:dTDP) (NDPK4), EC 2.7.4.6
   ATP + dTDP, Deoxythymidine 5'-diphosphate → ADP + dTTP, Deoxythymidine triphosphate, Deoxythymidine 5'-triphosphate, TTP  (cytosol)
   Genes: ISG35_01180

32. Nucleoside-triphosphatase (dTTP) (NTP9), EC 3.6.1.39
   dTTP, Deoxythymidine triphosphate, Deoxythymidine 5'-triphosphate, TTP + H2O → dTDP, Deoxythymidine 5'-diphosphate + Intracellular proton, H+_c + Phosphate  (cytosol)
   Genes: ISG35_05065

33. Anaerobic ribonucleoside-triphosphate reductase (dutp) (ARTRUTP), EC 1.1.98.6
   formate + UTP, Uridine 5'-triphosphate, Uridine triphosphate + Intracellular proton, H+_c → CO2 + dUTP, 2'-Deoxyuridine 5'-triphosphate, Deoxyuridine triphosphate + H2O  (cytosol)
   Genes: ISG35_07360

34. Cmk: Cytidylate kinase (dCMP) (CYTK2), EC 2.7.4.25
   ATP + dCMP, Deoxycytidylic acid, Deoxycytidine monophosphate, Deoxycytidylate, 2'-Deoxycytidine 5'-monophosphate + Intracellular proton, H+_c → ADP + dCDP, 2'-Deoxycytidine diphosphate, 2'-Deoxycytidine 5'-diphosphate  (cytosol)
   Genes: ISG35_00150

35. Tmk: Uridylate kinase (dUMP) (URIDK2r), EC 2.7.4.9
   ATP + dUMP, Deoxyuridylic acid, Deoxyuridine monophosphate, Deoxyuridine 5'-phosphate, 2'-Deoxyuridine 5'-phosphate + Intracellular proton, H+_c → ADP + dUDP, 2'-Deoxyuridine 5'-diphosphate  (cytosol)
   Genes: ISG35_08485

36. Dcd: deoxycytidine triphosphate deaminase, CTP aminohydrolase (DCTPD3), EC 3.5.4.30
   dCTP, Deoxycytidine 5'-triphosphate, Deoxycytidine triphosphate, 2'-Deoxycytidine 5'-triphosphate + 2 H2O → dUMP, Deoxyuridylic acid, Deoxyuridine monophosphate, Deoxyuridine 5'-phosphate, 2'-Deoxyuridine 5'-phosphate + Ammonia + Diphosphate + Intracellular proton, H+_c  (cytosol)
   Genes: ISG35_08855

37. PyrG: CTP synthase (ammonia) (CTPS1), EC 6.3.4.2
   ATP + Ammonia + UTP, Uridine 5'-triphosphate, Uridine triphosphate → ADP + Cytidine triphosphate + 2 Intracellular proton, H+_c + Phosphate  (cytosol)
   Genes: ISG35_01935

38. Ribonucleoside-diphosphate reductase (UDP) (RNDR4), EC 1.17.4.1
   Reduced thioredoxin + UDP, Uridine 5'-diphosphate → dUDP, 2'-Deoxyuridine 5'-diphosphate + H2O + Oxidized thioredoxin  (cytosol)
   Genes: ISG35_03020

39. 5'-nucleotidase (dCMP) (NTD3), EC 3.1.3.5
   dCMP, Deoxycytidylic acid, Deoxycytidine monophosphate, Deoxycytidylate, 2'-Deoxycytidine 5'-monophosphate + H2O ⇌ Deoxycytidine, 2'-Deoxycytidine + Phosphate  (cytosol)
   Genes: ISG35_07115 or ISG35_06845

40. 5'-nucleotidase (dGMP) (NTD8), EC 3.1.3.5
   dGMP, 2'-Deoxyguanosine 5'-monophosphate, 2'-Deoxyguanosine 5'-phosphate, Deoxyguanylic acid, Deoxyguanosine monophosphate + H2O ⇌ Deoxyguanosine + Phosphate  (cytosol)
   Genes: ISG35_07115 or ISG35_06845

41. 5'-nucleotidase (CMP) (NTD4), EC 3.1.3.5
   CMP, Cytidine-5'-monophosphate, Cytidylic acid, Cytidine monophosphate + H2O ⇌ Cytidine + Phosphate  (cytosol)
   Genes: ISG35_07115 or ISG35_06845

42. ATP:cytidine 5'-phosphotransferase (CYTDK1), EC 2.7.1.213
   ATP + Cytidine → ADP + CMP, Cytidine-5'-monophosphate, Cytidylic acid, Cytidine monophosphate + Intracellular proton, H+_c  (cytosol)
   Genes: ISG35_07385